Organism: Homo sapiens

Regulation collected from pathway and interaction resources:
APOB (Apolipoprotein B-100) acts on [this gene product] [CellTalkDB, EMBRACE, Fantom5, Ramilowski2015, STRING, connectomeDB2020, iTALK; PMID 9763524]
CRP (C-reactive protein) activates [this gene product] [CellTalkDB, Cellinker, Fantom5, Ramilowski2015, Wang, connectomeDB2020, iTALK, talklr; PMID 21821723]
SLITRK4 (SLIT and NTRK-like protein 4) acts on [this gene product] [CellPhoneDB, ICELLNET; PMID 35922511]
Signalling regulators without a cited paper, each activates [this gene product]: KRT1, PPARG, RXRA, RXRB, RXRG [Wang]
Signalling regulators without a cited paper, each inhibits [this gene product]: TLR4 [Wang]
NFKB1 complex induces transcription of [this gene product] [ExTRI, TRRUST; PMID 15001526, 15855339, 16484599]
NFKB1+NFKB2 complex induces transcription of [this gene product] [ExTRI, TRRUST; PMID 15001526, 15855339, 16484599]
NFKB1+REL complex induces transcription of [this gene product] [ExTRI, TRRUST; PMID 15001526, 15855339, 16484599]
NFKB1+RELA complex induces transcription of [this gene product] [ExTRI, TRRUST; PMID 15001526, 15855339, 16484599]
NFKB1+RELB complex induces transcription of [this gene product] [ExTRI, TRRUST; PMID 15001526, 15855339, 16484599]
NFKB2 complex induces transcription of [this gene product] [ExTRI, TRRUST; PMID 15001526, 15855339, 16484599]
NFKB2+REL complex induces transcription of [this gene product] [ExTRI, TRRUST; PMID 15001526, 15855339, 16484599]
NFKB2+RELA complex induces transcription of [this gene product] [ExTRI, TRRUST; PMID 15001526, 15855339, 16484599]
NFKB2+RELB complex induces transcription of [this gene product] [ExTRI, TRRUST; PMID 15001526, 15855339, 16484599]
REL complex induces transcription of [this gene product] [ExTRI, TRRUST; PMID 15001526, 15855339, 16484599]
RELA complex induces transcription of [this gene product] [ExTRI, TRRUST; PMID 15001526, 15855339, 16484599]
RELA+RELB complex induces transcription of [this gene product] [ExTRI, TRRUST; PMID 15001526, 15855339, 16484599]
RELB complex induces transcription of [this gene product] [ExTRI, TRRUST; PMID 15001526, 15855339, 16484599]
REL+RELA complex induces transcription of [this gene product] [ExTRI, TRRUST; PMID 15001526, 15855339, 16484599]
REL+RELB complex induces transcription of [this gene product] [ExTRI, TRRUST; PMID 15001526, 15855339, 16484599]
FOSB+JUN complex induces transcription of [this gene product] [ExTRI, NTNU.Curated; PMID 19330905, 22597534]
FOSB+JUNB complex induces transcription of [this gene product] [ExTRI, NTNU.Curated; PMID 19330905, 22597534]
FOSB+JUND complex induces transcription of [this gene product] [ExTRI, NTNU.Curated; PMID 19330905, 22597534]
FOSL1+JUN complex induces transcription of [this gene product] [ExTRI, NTNU.Curated; PMID 19330905, 22597534]
FOSL1+JUNB complex induces transcription of [this gene product] [ExTRI, NTNU.Curated; PMID 19330905, 22597534]
FOSL1+JUND complex induces transcription of [this gene product] [ExTRI, NTNU.Curated; PMID 19330905, 22597534]
FOSL2+JUN complex induces transcription of [this gene product] [ExTRI, NTNU.Curated; PMID 19330905, 22597534]
FOSL2+JUNB complex induces transcription of [this gene product] [ExTRI, NTNU.Curated; PMID 19330905, 22597534]
FOSL2+JUND complex induces transcription of [this gene product] [ExTRI, NTNU.Curated; PMID 19330905, 22597534]
FOS+JUN complex induces transcription of [this gene product] [ExTRI, NTNU.Curated; PMID 19330905, 22597534]
FOS+JUNB complex induces transcription of [this gene product] [ExTRI, NTNU.Curated; PMID 19330905, 22597534]
FOS+JUND complex induces transcription of [this gene product] [ExTRI, NTNU.Curated; PMID 19330905, 22597534]
JUN complex induces transcription of [this gene product] [ExTRI, NTNU.Curated; PMID 19330905, 22597534]
JUN (Transcription factor Jun) induces transcription of [this gene product] [NTNU.Curated; PMID 19330905, 22597534]
JUNB complex induces transcription of [this gene product] [ExTRI, NTNU.Curated; PMID 19330905, 22597534]
JUNB+JUND complex induces transcription of [this gene product] [ExTRI, NTNU.Curated; PMID 19330905, 22597534]
JUND complex induces transcription of [this gene product] [ExTRI, NTNU.Curated; PMID 19330905, 22597534]
JUN+JUNB complex induces transcription of [this gene product] [ExTRI, NTNU.Curated; PMID 19330905, 22597534]
JUN+JUND complex induces transcription of [this gene product] [ExTRI, NTNU.Curated; PMID 19330905, 22597534]
POU2F1 (POU domain, class 2, transcription factor 1) induces transcription of [this gene product] [ExTRI, NTNU.Curated; PMID 16173915, 21796333]
PPARA (Peroxisome proliferator-activated receptor alpha) induces transcription of [this gene product] [ExTRI, GEREDB, NTNU.Curated; PMID 11795293, 15381115]
FOXP3 (Forkhead box protein P3) regulates transcription of [this gene product] [HTRIdb; PMID 20554955]
HR (Lysine-specific demethylase hairless) induces transcription of [this gene product] [TRRUST; PMID 20881612]
NFKB1 (Nuclear factor NF-kappa-B p105 subunit) induces transcription of [this gene product] [HOCOMOCO, KEGG, TRRUST, DoRothEA confidence C; PMID 15001526]
PPARG (Peroxisome proliferator-activated receptor gamma) induces transcription of [this gene product] [ExTRI, NTNU.Curated; PMID 11795293]
RELA (Transcription factor p65) induces transcription of [this gene product] [TRRUST, DoRothEA confidence D; PMID 15001526]
hsa-miR-155-5p targets the mRNA of [this gene product] [miRTarBase; PMID 21030878]
Binding partners, no direction known: [this gene product] [DIP, HINT, IntAct, Lit-BM-17; PMID 15939022, 15695803, 19664054]; POU2F3 [KEGG]

Intercellular roles and location: cell surface, extracellular, intracellular, ligand, plasma membrane, plasma membrane transmembrane, receptor, secreted, transmembrane, transmembrane predicted

Target: OLR1
Identifier: P78380
Protein name: Oxidized low-density lipoprotein receptor 1